Reaction: a fatty acyl-[ACP] + sn-glycerol 3-phosphate = holo-[ACP] + a 1-acyl-sn-glycero-3-phosphate
Not balanced or not checked.
Compounds:
- a fatty acyl-[ACP] (MNXM1090837; rheaG:14125)
- sn-glycerol 3-phosphate (MNXM66; chebi:57597), C3H7O6P, charge -2, SMILES O=P([O-])([O-])OC[C@H](O)CO
- holo-[ACP] (MNXM1091285; rheaG:9685)
- a 1-acyl-sn-glycero-3-phosphate (MNXM728506; chebi:57970), C4H6O7P*, charge -2, SMILES [*]C(=O)OC[C@@H](O)COP(=O)([O-])[O-]

The same reaction in each source database:
- Rhea: a fatty acyl-[ACP] + sn-glycerol 3-phosphate = a 1-acyl-sn-glycero-3-phosphate + holo-[ACP]

Names: glycerol-3-phosphate acyltransferase (acyl-[acyl-carrier-protein]-transferring)
EC numbers: 2.3.1.n5 (glycerol-3-phosphate acyltransferase (acyl-[acyl-carrier-protein]-transferring))
Source identifiers: Rhea 42300
MetaNetX MNXR168155
